Heme A biosynthesis in Bartonella tribocorum (strain DSM 28219 / CCUG 45778 / CIP 105476 / IBS 506)

Class: Porphyrin-containing compound metabolism

Sub-pathway: heme A from heme O
Step 1 of 1: Heme A synthase, gene ctaA (BT_1320), UniProt A9IVC8, EC 1.17.99.9
  Fe(II)-heme o + 2 A + H2O => Fe(II)-heme a + 2 AH2 [RHEA:63388]
  Cofactors: heme b
  Location: Cell membrane; Multi-pass membrane protein
  Function: Catalyzes the conversion of heme O to heme A by two successive hydroxylations of the methyl group at C8. The first hydroxylation forms heme I, the second hydroxylation results in an unstable dihydroxymethyl group, which spontaneously dehydrates, resulting in the formyl group of heme A.
  Evidence for the pathway: by sequence model
